Candidate Homo sapiens genes, from OCR of the figure and alias matching: TLR2, CLEC7A, TLR3, TLR6, TLR4, TLR7, TLR9, NLRP3, NLRP4, NLRP6, NLRP10, NOD1, NOD2

Caption: PAMPs carried by healthy fungal microbiota, such as β-1, 3-glucans and chitin, as well as SCFAs, BAs, etc., jointly constitute the intestinal microenvironment. When fungal PAMPs are transported to the intestinal mucosa, they can be recognized by various PRRs on the surface of antigen-presenting cells. It mainly includes: β-1, 3-glucans are recognized by CLEC7A; Chitin is recognized by TLR2, etc. After the receptor is activated, it triggers the downstream NF-κB signaling pathway, assembles the NLRP3 inflammasome, and subsequently releases a large number of pro-inflammatory cytokines (such as IL-1β, IL-6, IL-23, TNF-α, TGF-β1) and chemokines. Inflammatory mediators enter the liver through the portal vein, recruit and activate HSCs. HSCs produce ROS, ultimately lead to liver cell damage, which is manifested as typical characteristics of chronic liver diseases such as lipid accumulation, steatosis, fibrosis and mitochondrial damage. SCFA short-chain fatty acid, BA bile acid, PAMPs pathogen-associated molecular patterns, PRRs pattern recognition receptors, TLRs toll-like receptors, CLRs C-type lectin receptors, NLRs NOD-like receptors, CLEC7A C-type lectin domain containing 7 A, CLEC4n C-type lectin domain family 4, member n, TCR T-cell receptor, IL interleukin, NF-κB nuclear factor kappa-light-chain-enhancer of activated B cells, NLRP3 NLR family pyrin domain containing 3, NOD1/2 nucleotide-binding oligomerization domain-containing protein 1/2, TNF-α tumor necrosis factor alpha, TGF-β1 transforming growth factor beta 1, IFN-γ interferon gamma, ROS reactive oxygen species, HSCs hepatic stellate cells, CLDs chronic liver diseases
Paper: The role and possible mechanism of intestinal fungi in the progression of chronic liver diseases. Yirui Hu, et al. NPJ Biofilms Microbiomes. 2026;12(NA). PMC13106782, F1
Pathway figure: Intestinal fungi regulate chronic liver diseases through receptor pathways
